nutlin 3
organism not stated, Comparative Toxicogenomics Database, MeSH C482205

Nutlin 3 binds to protein:
- MDM2 (PMID 22260869)

Nutlin 3 results in decreased activity of protein:
- MDM2 (PMID 22044530)

Nutlin 3 results in increased activity of protein:
- TP53 (PMID 19098008)

Interactions in context:
- nutlin 3 binds to and results in decreased activity of MDM2 protein (PMID 16014563, 21624110)
- nutlin 3 inhibits the reaction [MDM2 protein binds to TP53 protein] (PMID 16014563)
- nutlin 3 inhibits the reaction [TP53 protein binds to MDM2 protein] (PMID 22260869)
- nutlin 3 results in decreased activity of [MDM2 protein binds to TP53 protein] (PMID 21314128)
